L-kynurenine degradation in Aspergillus niger (strain ATCC MYA-4892 / CBS 513.88 / FGSC A1513)

Class: Amino-acid degradation

Sub-pathway: L-alanine and anthranilate from L-kynurenine
Step 1 of 1: Kynureninase 1, gene bna5-1, UniProt A2R7T0, EC 3.7.1.3
  L-kynurenine + H2O = anthranilate + L-alanine + H(+) [RHEA:16813]
  3-hydroxy-L-kynurenine + H2O = 3-hydroxyanthranilate + L-alanine + H(+) [RHEA:25143]
  Cofactors: pyridoxal 5'-phosphate
  Location: Cytoplasm
  Evidence for the pathway: by sequence model
Step 1 of 1: Kynureninase 2, gene bna5-2, UniProt A2QJI5, EC 3.7.1.3
  L-kynurenine + H2O = anthranilate + L-alanine + H(+) [RHEA:16813]
  3-hydroxy-L-kynurenine + H2O = 3-hydroxyanthranilate + L-alanine + H(+) [RHEA:25143]
  Cofactors: pyridoxal 5'-phosphate
  Location: Cytoplasm
  Function: Catalyzes the cleavage of L-kynurenine (L-Kyn) and L-3-hydroxykynurenine (L-3OHKyn) into anthranilic acid (AA) and 3-hydroxyanthranilic acid (3-OHAA), respectively.
  Evidence for the pathway: by sequence model
